A human disease entry

[Genes]
  (CRDHL1) CEP78 (centrosomal protein 78)
  (CRDHL2) CEP250 (centrosomal protein 250)

This disease is Cone-rod dystrophy and hearing loss.
KEGG disease H02135
Category: Nervous system disease

Cone-rod dystrophy and hearing loss is an uncommon combination of autosomal recessive progressive cone-rod degeneration accompanied by sensorineural hearing loss. It has been reported that bi-allelic truncating mutations in CEP78 cause this disease.

[Classification]
  Human diseases in ICD-11 classification > 20 Developmental anomalies > Multiple developmental anomalies or syndromes > LD2H  Syndromic genetic deafness

[Cross-references]
  ICD-11: LD2H.Y
  OMIM: 617236 618358

[References]
  Nikopoulos K et al. Mutations in CEP78 Cause Cone-Rod Dystrophy and Hearing Loss Associated with Primary-Cilia Defects. Am J Hum Genet 99:770-776 (2016) doi:10.1016/j.ajhg.2016.07.009
  Namburi P et al. Bi-allelic Truncating Mutations in CEP78, Encoding Centrosomal Protein 78, Cause Cone-Rod Degeneration with Sensorineural Hearing Loss. Am J Hum Genet 99:777-784 (2016) doi:10.1016/j.ajhg.2016.07.010
  Fuster-Garcia C et al. High-throughput sequencing for the molecular diagnosis of Usher syndrome reveals 42 novel mutations and consolidates CEP250 as Usher-like disease causative. Sci Rep 8:17113 (2018) doi:10.1038/s41598-018-35085-0
